Left side:
- (2E,11Z)-octadecadienoyl-CoA [(2E,11Z)-octadecadienoyl-CoA(4−)]: CHEBI:76558; formula C39H62N7O17P3S, charge -4; SMILES CCCCCC/C=C\CCCCCCC/C=C/C(=O)SCCNC(=O)CCNC(=O)[C@H](O)C(C)(C)COP(=O)([O-])OP(=O)([O-])OC[C@H]1O[C@@H](n2cnc3c(N)ncnc32)[C@H](O)[C@@H]1OP(=O)([O-])[O-]
- H2O [water]: CHEBI:15377; formula H2O, charge 0; SMILES O
Right side:
- (3S)-hydroxy-(11Z)-octadecenoyl-CoA [(3S,11Z)-3-hydroxyoctadecenoyl-CoA(4−)]: CHEBI:232532; formula C39H64N7O18P3S, charge -4; SMILES CCCCCC/C=C\CCCCCCC[C@H](O)CC(=O)SCCNC(=O)CCNC(=O)[C@H](O)C(C)(C)COP(=O)([O-])OP(=O)([O-])OC[C@H]1O[C@@H](n2cnc3c(N)ncnc32)[C@H](O)[C@@H]1OP(=O)([O-])[O-]
Reaction SMILES (left to right): CCCCCC/C=C\CCCCCCC/C=C/C(=O)SCCNC(=O)CCNC(=O)[C@H](O)C(C)(C)COP(=O)([O-])OP(=O)([O-])OC[C@H]1O[C@@H](N2C=NC3=C2N=CN=C3N)[C@H](O)[C@@H]1OP(=O)([O-])[O-].[H]O[H]>>CCCCCC/C=C\CCCCCCC[C@H](O)CC(=O)SCCNC(=O)CCNC(=O)[C@H](O)C(C)(C)COP(=O)([O-])OP(=O)([O-])OC[C@H]1O[C@@H](N2C=NC3=C2N=CN=C3N)[C@H](O)[C@@H]1OP(=O)([O-])[O-]
Status: preliminary, chemically balanced.

Enzymes curated in Swiss-Prot (4 proteins, 4 organisms):
- Homo sapiens (Human): HADHA, Trifunctional enzyme subunit alpha, mitochondrial (P40939; physiological direction left-to-right; curator inference; PMID:1550553, PMID:38372965, PMID:8135828, PMID:8163672)
- Mus musculus (Mouse): Hadha, Trifunctional enzyme subunit alpha, mitochondrial (Q8BMS1; physiological direction left-to-right; by similarity)
- Rattus norvegicus (Rat): Hadha, Trifunctional enzyme subunit alpha, mitochondrial (Q64428; physiological direction left-to-right; by similarity)
- Sus scrofa (Pig): HADHA, Trifunctional enzyme subunit alpha, mitochondrial (Q29554; physiological direction left-to-right; by similarity)

Literature: PMID:26474213

These participants make up RHEA:83027: (2E,11Z)-octadecadienoyl-CoA + H2O = (3S)-hydroxy-(11Z)-octadecenoyl-CoA
Gene Ontology function: GO:0018812 3-hydroxyacyl-CoA dehydratase activity
Comment: Inferred from experimental evidence in parent RHEA:78915.
Specific form of: a long-chain (3S)-3-hydroxy fatty acyl-CoA = a long-chain (2E)-enoyl-CoA + H2O (RHEA:78915)
